Reaction: 3,5,7-trioxododecanoyl-CoA CoA-lyase (2,4-dihydroxy-6-pentylbenzoate-forming)
KEGG reaction R10278

Equation:
3,5,7-Trioxododecanoyl-CoA <=> CoA + 2,4-Dihydroxy-6-pentylbenzoate

Compounds:
- CoA (C00010, C21H36N7O16P3S)
- 3,5,7-Trioxododecanoyl-CoA (C20413, C33H52N7O20P3S)
- 2,4-Dihydroxy-6-pentylbenzoate (C20417, C12H16O4)

Substrate-product pairs:
- CoA / 3,5,7-Trioxododecanoyl-CoA (RC00004)
- 3,5,7-Trioxododecanoyl-CoA / 2,4-Dihydroxy-6-pentylbenzoate (RC03104)

Pathways:
- Biosynthesis of various plant secondary metabolites (map00999)
- Metabolic pathways (map01100)
- Biosynthesis of secondary metabolites (map01110)

Modules:
- Cannabidiol biosynthesis, malonyl-CoA => cannabidiol/dronabinol (M00894)

Enzymes:
- olivetolic acid cyclase (EC 4.4.1.26)

Orthologs:
- olivetolic acid cyclase (OAC, K20508)

Cross-references:
- RHEA: 34126
